Il13ra2 (MGI:MGI:1277954)
Organism: Mus musculus
Type: Gene Ontology causal activity model

Annotated activities:
- Il13ra2 acts causally upstream of or within negative regulation of mast cell degranulation [mutant phenotype: PMID 15944273]
- Il13ra2 acts causally upstream of or within immunoglobulin mediated immune response [mutant phenotype: PMID 15944273]
- Il13ra2 acts causally upstream of or within negative regulation of immunoglobulin production [mutant phenotype: PMID 15944273]